CEP164: innate immunity interactions
Curated in InnateDB. Organism: Homo sapiens.

CEP164 interacts with ELAVL1 (physical association; CEP164 rna). anti bait coimmunoprecipitation, epithelial cell, cervical cancer cell line, PMID 19322201